Text mining of the figure suggests these Homo sapiens genes: SNCA, RABL6, CCDC183, PUM3, PCSK1N, TSPAN33, PIN4

Caption: Analysis of co-expression patterns of genes related to the phytohormone signaling pathway in Moso bamboo shoots at different stages of development. Different shapes represent different phytohormones, with darker colors representing more co-expressed genes and higher Cytoscape software (V3.8.2) scores
Paper: Phytohormone Crosstalk of Cytokinin Biosynthesis and Signaling Family Genes in Moso Bamboo (Phyllostachys edulis). Yucong Bai, et al. Int J Mol Sci. 2023 Jul;24(13). PMC10341911, F7
Pathway figure: Analysis of co-expression patterns of genes related to the phytohormone signaling pathway in Moso bamboo shoots at different stages of development
